Structural coverage of the core vision pathway and its links to other functional modules
Structural and functional protein network analyses predict novel signaling functions for rhodopsin. Christina Kiel, et al. Mol Syst Biol. 2011;7:551-551. PMC3261702, F4

Structural coverage of the core vision pathway and its links to other functional modules. The published core pathway () was extended using evidence from our high-confidence network. Outputs to different functional cellular processes emanating from the proteins in the pathway are indicated, and the available structures are displayed by ribbon representation (see the main text and ). Proteins are colored according to their function.

Candidate Homo sapiens genes, from OCR of the figure and alias matching: RHO, CNGA1, GC, RGS9BP, RGS9, SAG, RCVRN, PDC, PDE6D, PRKCB, KRAS, AR, CAMK2A, GRK1, TUBB, TUBA1B, TUBA4A, TUBA1C, GAP43, PRKCD, PRKD1, RAB13, ARF4, RALA, RALB, ARF6, ARL1, ACTN1, ACTN2, ACTN4, RAC2, MYH1, MYH10, MYL1, ART3, RP2, SPTAN1, MAP2K1, IDH3A
Candidate Mus musculus genes, from OCR of the figure and alias matching: ba, Rho, Cnga1, Gc, Rgs9bp, Rgs9, Sag, Rcvrn, Pdc, Pde6d, Prkcb, Kras, Ar, Camk2a, Grk1, Rhoa, Tuba1b, Tuba4a, Tubb3, Tubb2a, Tuba1c, Tubb1, Gap43, Prkcd, Prkd1, Rab13, Arf4, Rala, Ralb, Arf6, Arl1, Actn1, Actn2, Actn4, Rac2, Myh1, Myh10, Myl1, Art3, Rp2, Igtp, Sptan1, Map2k1, Idh3a
